DAGLA, diacylglycerol lipase, alpha (Homo sapiens)
==================================================

Lipid-related gene in the LIPID MAPS Proteome Database (LMP003827). Gene ID 747. UniProt Q9Y4D2.

Synonyms: C11orf11; DAGL(ALPHA); DAGLALPHA; NSDDR
Map Location: 11q12.2
EC Number: 3.1.1.-
Summary: This gene encodes a diacylglycerol lipase. The encoded enzyme is involved in the biosynthesis of the endocannabinoid 2-arachidonoyl-glycerol.[provided by RefSeq, Nov 2010]
Biophysicochemical Properties: Kinetic parameters: KM=154.7 uM for diacylglycerol ; Vmax=33.3 nmol/min/mg enzyme ; pH dependence: Optimum pH is 7.0. ;
Cofactor: Name=Ca(2+); Xref=ChEBI
Disease: Spinocerebellar ataxia 20 (SCA20) [MIM
Enzyme Regulation: Inhibited by p-hydroxy-mercuri-benzoate and HgCl(2), but not to PMSF. Also inhibited by RHC80267, a drug that blocks 2-AG formation.
Function: Catalyzes the hydrolysis of diacylglycerol (DAG) to 2- arachidonoyl-glycerol (2-AG), the most abundant endocannabinoid in tissues. Required for axonal growth during development and for retrograde synaptic signaling at mature synapses.
Similarity: Belongs to the AB hydrolase superfamily. Lipase family.
Subcellular Location: Cell membrane; Multi-pass membrane protein.
Tissue Specificity: Highly expressed in brain and pancreas.
KEGG pathways: Retrograde endocannabinoid signaling
Reactome pathways: Arachidonate production from DAG
GO function: hydrolase activity (IEA); metal ion binding (IEA)
GO process: arachidonic acid metabolic process (IDA); blood coagulation (TAS); cell death (IEA); diacylglycerol catabolic process (IDA); endocannabinoid signaling pathway (IEA); neuroblast proliferation (IEA); neurotransmitter biosynthetic process (IDA); platelet activation (TAS)
GO component: integral component of membrane (IEA); plasma membrane (TAS)
Domains: Alpha/Beta hydrolase fold; Fungal lipase-like domain